Organism: Homo sapiens
Source: miRTarBase
Content: experimentally tested microRNA to target interactions; genes are those of the organism named

Repressed targets with strong evidence (1):
- GPR39 (G protein-coupled receptor 39): Luciferase reporter assay, Western blotting, Immunohistochemistry (IHC) (site GCUCUUUCAUUAUUUGCACAGGA); PMID 31576658

Weak evidence from CLASH, PMID 23622248 (6):
ANKRD11, PLCG1, PPP1R10, PTCD1, WDR33, ZC3H18

Weak evidence from HITS-CLIP, PMID 19536157 (3):
AJAP1, SRCIN1, TMEM11

Weak evidence from HITS-CLIP, PMID 23313552 (4):
ENTREP3, ITPRIPL2, MTA1, SLC2A5

Weak evidence from HITS-CLIP, PMID 23824327 (5):
- ALDOC (aldolase, fructose-bisphosphate C)
- ARK2C (arkadia (RNF111) C-terminal like ring finger ubiquitin ligase 2C)
- FBLIM1 (filamin binding LIM protein 1)
- NCS1 (neuronal calcium sensor 1)
- ZC2HC1A (zinc finger C2HC-type containing 1A)

Weak evidence from HITS-CLIP, PMID 24906430 (2):
CDK15 KCNQ5

Weak evidence from HITS-CLIP, PMID 27418678 (2):
REEP3, KIF3B

Weak evidence from PAR-CLIP, PMID 20371350 (6):
ARPC3, BAK1, MMP17, PLAGL2, RAP1GAP2, SLC16A1

Weak evidence from PAR-CLIP, PMID 21572407 (1):
RAD18

Weak evidence from PAR-CLIP, PMID 22012620 (4):
- GJB7 (gap junction protein beta 7)
- NUP93 (nucleoporin 93)
- SHMT1 (serine hydroxymethyltransferase 1)
- TMEM86A (transmembrane protein 86A)

Weak evidence from PAR-CLIP, PMID 22100165 (2):
PCP4L1, TPST2

Weak evidence from PAR-CLIP, PMID 22291592 (2):
STAT5B CREB1

Weak evidence from PAR-CLIP, PMID 23446348 (5):
SF3B3, MED28, GPN2, CALM3, SRM

Weak evidence from PAR-CLIP, PMID 23592263 (53):
YWHAE CLCN7 OLR1 VASH1 HLA-DOA WFIKKN2 ARHGEF2 LASP1 TACR3 PLXND1 MAP3K9 NFIC ILRUN ZMAT5 EIF1 ATG9A PNMA8B TMBIM6 HSD11B1L MCRIP1 REXO1 SPRY4 ZNF212 EVI5L IP6K1
TLR5 CTDNEP1 MSANTD3 ASPH PEDS1 CALR KMT5A MEX3A GPRC5A UBE2V1 ANKRD40 NOS1AP SP1 RIN3 E2F3 NAV1 ABCC5 YIPF2 PEDS1-UBE2V1 TAB2 ARRB2 BARHL1 PDP2 NRG4 ZBTB46
IGF2 SPNS1 SEPTIN8

Weak evidence from PAR-CLIP, PMID 24398324 (3):
RBPJL, KRT8, TXNIP

Weak evidence from PAR-CLIP, PMID 26701625 (34):
- MSN (moesin)
- MAFG (MAF bZIP transcription factor G)
- C22orf39 (chromosome 22 open reading frame 39)
- LMNB2 (lamin B2)
- ZNF787 (zinc finger protein 787)
- ZNF609 (zinc finger protein 609)
- MLF2 (myeloid leukemia factor 2)
- CAMTA2 (calmodulin binding transcription activator 2)
- KMT2B (lysine methyltransferase 2B)
- CFL1 (cofilin 1)
- NPTXR (neuronal pentraxin receptor)
- RPL7L1 (ribosomal protein L7 like 1)
- SEPTIN9 (septin 9)
- PABPN1 (poly(A) binding protein nuclear 1)
- MTMR3 (myotubularin related protein 3)
- ADIRF (adipogenesis regulatory factor)
- NACC1 (nucleus accumbens associated 1)
- TRMU (tRNA mitochondrial 2-thiouridylase)
- OGDH (oxoglutarate dehydrogenase)
- SHANK3 (SH3 and multiple ankyrin repeat domains 3)
- PPIB (peptidylprolyl isomerase B)
- LARP1 (La ribonucleoprotein 1, translational regulator)
- WASF2 (WASP family member 2)
- FOXK1 (forkhead box K1)
- APEX1 (apurinic/apyrimidinic endodeoxyribonuclease 1)
- WDR45B (WD repeat domain 45B)
- PPP1R9B (protein phosphatase 1 regulatory subunit 9B)
- TTYH3 (tweety family member 3)
- SCAMP2 (secretory carrier membrane protein 2)
- TTLL12 (tubulin tyrosine ligase like 12)
- RNF187 (ring finger protein 187)
- DMTN (dematin actin binding protein)
- SBNO1 (strawberry notch homolog 1)
- PTGES2 (prostaglandin E synthase 2)

Weak evidence from PAR-CLIP, PMID 27292025 (9):
- EIF5AL1 (eukaryotic translation initiation factor 5A like 1)
- STIM1 (stromal interaction molecule 1)
- PPIA (peptidylprolyl isomerase A)
- GDE1 (glycerophosphodiester phosphodiesterase 1)
- RAB5C (RAB5C, member RAS oncogene family)
- RPS6KL1 (ribosomal protein S6 kinase like 1)
- ZNF805 (zinc finger protein 805)
- NFIX (nuclear factor I X)
- SPATA2 (spermatogenesis associated 2)

microRNA: hsa-miR-1914-3p
